DAPK2 (death associated protein kinase 2)
Homo sapiens, PhosphoSitePlus kinase-substrate dataset

Notation: residue and position, then seven residues on each side, with modifiable residues in lower case

Substrates (3):
- DAPK2 (death associated protein kinase 2): S318 VRRRWKLsFsIVSLC (in vitro)
- RPTOR (regulatory associated protein of MTOR complex 1): S721 tPrLrsVssyGNIRA (in vivo and in vitro)
- MAPT (microtubule associated protein tau): S214 GsRsRtPsLPtPPtR (in vitro)
